Left side:
- a ganglioside GM1 (d18:1(4E)) [α-N-acetylneuraminosyl-(2→3)-[β-D-galactosyl-(1→3)-N-acetyl-β-D-galactosaminyl-(1→4)]-β-D-galactosyl-(1→4)-β-D-glucosyl-(1↔1')--N-acylsphingosine(1−)]: CHEBI:77709; formula C56H95N3O31R, charge -1; SMILES *C(=O)N[C@@H](CO[C@@H]1O[C@H](CO)[C@@H](O[C@@H]2O[C@H](CO)[C@H](O[C@@H]3O[C@H](CO)[C@H](O)[C@H](O[C@@H]4O[C@H](CO)[C@H](O)[C@H](O)[C@H]4O)[C@H]3NC(C)=O)[C@H](O[C@]3(C(=O)[O-])C[C@H](O)[C@@H](NC(C)=O)[C@H]([C@H](O)[C@H](O)CO)O3)[C@H]2O)[C@H](O)[C@H]1O)[C@H](O)/C=C/CCCCCCCCCCCCC
- GDP-beta-L-fucose [GDP-β-L-fucose(2−)]: CHEBI:57273; formula C16H23N5O15P2, charge -2; SMILES C[C@@H]1O[C@H](OP(=O)([O-])OP(=O)([O-])OC[C@H]2O[C@@H](n3cnc4c(=O)[nH]c(N)nc43)[C@H](O)[C@@H]2O)[C@@H](O)[C@H](O)[C@@H]1O
Right side:
- a ganglioside Fuc-GM1 (d18:1(4E)) [α-L-Fuc-(1→2)-β-D-Gal-(1→3)-β-D-GalNAc-(1→4)-[α-Neu5Ac-(2→3)]-β-D-Gal-(1→4)-β-D-Glc-(1↔1')-Cer(1−)]: CHEBI:78607; formula C62H105N3O35R, charge -1; SMILES *C(=O)N[C@@H](CO[C@@H]1O[C@H](CO)[C@@H](O[C@@H]2O[C@H](CO)[C@H](O[C@@H]3O[C@H](CO)[C@H](O)[C@H](O[C@@H]4O[C@H](CO)[C@H](O)[C@H](O)[C@H]4O[C@@H]4O[C@@H](C)[C@@H](O)[C@@H](O)[C@@H]4O)[C@H]3NC(C)=O)[C@H](O[C@]3(C(=O)[O-])C[C@H](O)[C@@H](NC(C)=O)[C@H]([C@H](O)[C@H](O)CO)O3)[C@H]2O)[C@H](O)[C@H]1O)[C@H](O)/C=C/CCCCCCCCCCCCC
- GDP [GDP(3−)]: CHEBI:58189; formula C10H12N5O11P2, charge -3; SMILES Nc1nc2c(ncn2[C@@H]2O[C@H](COP(=O)([O-])OP(=O)([O-])[O-])[C@@H](O)[C@H]2O)c(=O)[nH]1
- H(+) [hydron]: CHEBI:15378; formula H, charge 1; SMILES [H+]
Reaction SMILES (left to right): *C(=O)N[C@@H](CO[C@@H]1O[C@H](CO)[C@@H](O[C@@H]2O[C@H](CO)[C@H](O[C@@H]3O[C@H](CO)[C@H](O)[C@H](O[C@@H]4O[C@H](CO)[C@H](O)[C@H](O)[C@H]4O)[C@H]3NC(C)=O)[C@H](O[C@]3(C(=O)[O-])C[C@H](O)[C@@H](NC(C)=O)[C@]([H])([C@H](O)[C@H](O)CO)O3)[C@H]2O)[C@H](O)[C@H]1O)[C@H](O)/C=C/CCCCCCCCCCCCC.C[C@@H]1O[C@H](OP(=O)([O-])OP(=O)([O-])OC[C@H]2O[C@@H](N3/C=N\C4=C3N=C(N)NC4=O)[C@H](O)[C@@H]2O)[C@@H](O)[C@H](O)[C@@H]1O>>*C(=O)N[C@@H](CO[C@@H]1O[C@H](CO)[C@@H](O[C@@H]2O[C@H](CO)[C@H](O[C@@H]3O[C@H](CO)[C@H](O)[C@H](O[C@@H]4O[C@H](CO)[C@H](O)[C@H](O)[C@H]4O[C@@H]4O[C@@H](C)[C@@H](O)[C@@H](O)[C@@H]4O)[C@H]3NC(C)=O)[C@H](O[C@]3(C(=O)[O-])C[C@H](O)[C@@H](NC(C)=O)[C@]([H])([C@H](O)[C@H](O)CO)O3)[C@H]2O)[C@H](O)[C@H]1O)[C@H](O)/C=C/CCCCCCCCCCCCC.NC1=NC2=C(N=CN2[C@@H]2O[C@H](COP(=O)([O-])OP(=O)([O-])[O-])[C@@H](O)[C@H]2O)C(=O)N1.[H+]
Status: approved, chemically balanced.

Enzymes curated in Swiss-Prot (10 proteins, 10 organisms):
- Rattus norvegicus (Rat): Fut2, Galactoside alpha-(1,2)-fucosyltransferase 2 (Q10984; physiological direction left-to-right; experimental; PMID:11341836)
- Bos taurus (Bovine): FUT2, Galactoside alpha-(1,2)-fucosyltransferase 2 (Q28113; physiological direction left-to-right; by similarity)
- Gorilla gorilla gorilla (Western lowland gorilla): FUT2, Galactoside alpha-(1,2)-fucosyltransferase 2 (O77486; physiological direction left-to-right; by similarity)
- Homo sapiens (Human): FUT2, Galactoside alpha-(1,2)-fucosyltransferase 2 (Q10981; physiological direction left-to-right; by similarity)
- Hylobates lar (Lar gibbon) (White-handed gibbon): FUT2, Galactoside alpha-(1,2)-fucosyltransferase 2 (Q9TTC7; physiological direction left-to-right; by similarity)
- Mus musculus (Mouse): Fut2, Galactoside alpha-(1,2)-fucosyltransferase 2 (Q9JL27; physiological direction left-to-right; by similarity)
- Oryctolagus cuniculus (Rabbit): FUT2, Galactoside alpha-(1,2)-fucosyltransferase 2 (Q10983; physiological direction left-to-right; by similarity)
- Pan troglodytes (Chimpanzee): FUT2, Galactoside alpha-(1,2)-fucosyltransferase 2 (O77485; physiological direction left-to-right; by similarity)
- Pongo pygmaeus (Bornean orangutan): FUT2, Galactoside alpha-(1,2)-fucosyltransferase 2 (O77487; physiological direction left-to-right; by similarity)
- Sus scrofa (Pig): FUT2, Galactoside alpha-(1,2)-fucosyltransferase 2 (Q10982; physiological direction left-to-right; by similarity)

Literature: PMID:11341836

These participants make up RHEA:42040: a ganglioside GM1 (d18:1(4E)) + GDP-beta-L-fucose = a ganglioside Fuc-GM1 (d18:1(4E)) + GDP + H(+)
Specific form of: a ganglioside GM1 + GDP-beta-L-fucose = a ganglioside Fuc-GM1 + GDP + H(+) (RHEA:48292)
